Ortholog: acetophenone carboxylase
KEGG ortholog K10701
Symbol: apc
EC: 6.4.1.8

## Reactions catalysed
  2 ATP + Acetophenone + HCO3- + H2O + H+ <=> 2 ADP + 2 Orthophosphate + 3-Oxo-3-phenylpropanoate (R05453)

## Pathways
  Ethylbenzene degradation (map00642)
  Microbial metabolism in diverse environments (map01120)
  Degradation of aromatic compounds (map01220)

## Functional classification
  Enzymes > 6. Ligases > 6.4  Forming carbon-carbon bonds > 6.4.1  Ligases that form carbon-carbon bonds (only sub-subclass identified to date) > 6.4.1.8  acetophenone carboxylase

## Cross-references
  GO: 0018524

## References
  Jobst B et al. ATP-dependent carboxylation of acetophenone by a novel type of carboxylase. J Bacteriol 192:1387-94 (2010) doi:10.1128/JB.01423-09
